SNORD139 (Homo sapiens): relations recorded in Comparative Toxicogenomics Database

SNORD139 is affected by cisplatin [PMID 27392435]; tunicamycin [PMID 29453283].